# Ganglion-blocking antiadrenergic
KEGG drug group DG01695

Class:
- Cardiovascular agent

Members:
- Trimetaphan
- C07174  Trimethaphan
- D00612  Trimetaphan camsilate (JAN/INN)
- Mecamylamine
- C07511  Mecamylamine
- D00611  Mecamylamine hydrochloride (USP)  <US>
